Piperidines
organism not stated, Comparative Toxicogenomics Database, MeSH D010880

Piperidines results in increased activity of protein:
- GRM2 (PMID 21366332)
